GPI12, Gpi12p (Saccharomyces cerevisiae S288c)
==============================================

Lipid-related gene in the LIPID MAPS Proteome Database (LMP007228). Gene ID 855324. UniProt P23797.

Synonyms: -
EC Number: 3.5.1.89;
Catalytic Activity: 6-(N-acetyl-alpha-D-glucosaminyl)-1- phosphatidyl-1D-myo-inositol + H(2)O = 6-(alpha-D-glucosaminyl)-1- phosphatidyl-1D-myo-inositol + acetate.
Function: Involved in the second step of GPI biosynthesis. De-N- acetylation of N-acetylglucosaminyl-phosphatidylinositol.
Pathway: Glycolipid biosynthesis; glycosylphosphatidylinositol- anchor biosynthesis.
Similarity: Belongs to the PIGL family
Similarity: Belongs to the PIGL family. {ECO:0000305}.
Subcellular Location: Endoplasmic reticulum membrane.
KEGG pathways: Glycosylphosphatidylinositol(GPI)-anchor biosynthesis; GPI-anchor biosynthesis, core oligosaccharide; Metabolic pathways
Reactome pathways: Metabolism of proteins; Post-translational modification: synthesis of GPI-anchored proteins; Post-translational protein modification; Synthesis of glycosylphosphatidylinositol (GPI)
GO function: N-acetylglucosaminylphosphatidylinositol deacetylase activity (ISS)
GO process: GPI anchor biosynthetic process (ISS)
GO component: endoplasmic reticulum membrane (ISS); integral component of membrane (IEA)
Domains: N-acetylglucosaminyl phosphatidylinositol deacetylase-related; Putative deacetylase LmbE-like domain